Type: protein
Organism: Homo sapiens

Targets:
[this protein] up-regulates Proliferation (phenotype) (indirect). PMID 30365124
[this protein] up-regulates the activity of STAT6 by binding. PMID 12234934
[this protein] destabilizes MGLL by binding. PMID 26997225
[this protein] increases the expression of IGFBP3 by transcriptional regulation (indirect). PMID 23878061

Regulator: SND1
Identifier: Q7KZF4
Protein name: Staphylococcal nuclease domain-containing protein 1